# DHRS3, dehydrogenase/reductase (SDR family) member 3 (Homo sapiens)

Lipid-related gene in the LIPID MAPS Proteome Database (LMP001196). Gene ID 9249. UniProt O75911.

Synonyms: DD83.1; RDH17; Rsdr1; SDR1; SDR16C1; retSDR1
Alternate names: short-chain dehydrogenase/reductase 3; short-chain dehydrogenase/reductase 1; retinal short-chain dehydrogenase/reductase 1; short chain dehydrogenase/reductase family 16C, member 1
Map Location: 1p36.1
EC Number: 1.1.1.300
Summary: Short-chain dehydrogenases/reductases (SDRs), such as DHRS3, catalyze the oxidation/reduction of a wide range of substrates, including retinoids and steroids (Haeseleer and Palczewski, 2000 [PubMed 10800688]).[supplied by OMIM, Jun 2009]
Catalytic Activity: All-trans-retinol + NADP(+) = all-trans- retinal + NADPH.
Function: Catalyzes the reduction of all-trans-retinal to all- trans-retinol in the presence of NADPH.
Induction: By retinoic acid.
Similarity: Belongs to the short-chain dehydrogenases/reductases (SDR) family.
Subcellular Location: Membrane ; Multi-pass membrane protein .
Tissue Specificity: Widely expressed with highest levels found in heart, placenta, lung, liver, kidney, pancreas, thyroid, testis, stomach, trachea and spinal cord. Lower levels found in skeletal muscle, intestine and lymph node. No expression detected in brain. In the retina, expressed in cone but not rod outer segments.
KEGG pathways: Retinol metabolism
Reactome pathways: The retinoid cycle in cones (daylight vision); Visual phototransduction
GO function: electron carrier activity (TAS); NADP-retinol dehydrogenase activity (IEA); nucleotide binding (TAS); retinol dehydrogenase activity (IEA)
GO process: bone morphogenesis (IEA); cardiac septum morphogenesis (IEA); negative regulation of retinoic acid receptor signaling pathway (IEA); outflow tract morphogenesis (IEA); palate development (IEA); phototransduction, visible light (TAS); regulation of ossification (IEA); retinoid metabolic process (TAS); retinol metabolic process (TAS); visual perception (TAS)
GO component: integral component of membrane (IEA); photoreceptor outer segment membrane (TAS)
Domains: Glucose/ribitol dehydrogenase; NAD(P)-binding domain; Short-chain dehydrogenase/reductase SDR